Reaction: Rifamycin B = rifamycin SV
Not balanced or not checked.
Compounds:
- Rifamycin B (MNXM1363970; seedM:cpd01271), C39H48NO14, charge -1, SMILES CO[C@H]1/C=C/O[C@@]2(C)OC3=C(C)C(O)=C4C(O)=C(C=C(OCC(=O)[O-])C4=C3C2=O)NC(=O)/C(C)=C\C=C\[C@H](C)[C@H](O)[C@@H](C)[C@H](O)[C@@H](C)[C@H](OC(C)=O)[C@@H]1C
- rifamycin SV (MNXM1363979; chebi:84571), C37H46NO12, charge -1, SMILES CO[C@H]1/C=C/O[C@@]2(C)OC3=C(C2=O)C2=C(C([O-])=C3C)C(O)=C(C=C2O)NC(=O)/C(C)=C\C=C\[C@H](C)[C@H](O)[C@@H](C)[C@@H](O)[C@@H](C)[C@H](OC(C)=O)[C@@H]1C

The same reaction in each source database:
- ModelSEED: Rifamycin = Rifamycin B

Names: R06600

Source identifiers: ModelSEED rxn04452
MetaNetX MNXR197969
